MNXR204566: reaction in the MetaNetX namespace

Reaction: glycochenodeoxycholate [side 1] = glycochenodeoxycholate [side 2]
Mass and charge balanced. Transport between compartments.

The same reaction in each source database:
- VMH DGCHOLte: glycochenodeoxycholate [extracellular] => glycochenodeoxycholate [cytosol]
- VMH DGCHOLtex: glycochenodeoxycholate [extracellular] => glycochenodeoxycholate [periplasm]
- VMH DGCHOLtx: glycochenodeoxycholate [peroxisome] => glycochenodeoxycholate [cytosol]
